TOM1 (Homo sapiens): relations recorded in Comparative Toxicogenomics Database
This database curates links between chemicals and genes. Its gene-to-gene pairs are inferred by rule, often only because both genes are linked to the same chemical, so the cited papers may not show a direct effect.

TOM1 has its expression controlled by FGF2 [PMID 37664457].
TOM1 is affected by Arsenic Trioxide [PMID 21461292]; Bisphenol B [PMID 34186270]; CGP 52608 [PMID 28238834]; FR900359 [PMID 37730182]; N(alpha)-methyl-L-tryptophan [PMID 31054353]; all-trans-retinoic acid [PMID 33167477]; benzo[a]pyrene [PMID 27901495]; bisphenol A [PMID 25047013, 25181051, 29275510, 30903817]; bisphenol F [PMID 34186270]; caffeine [PMID 35688186]; coumarin [PMID 35688186]; cyclosporin A [PMID 25562108]; hydrogen peroxide [PMID 12414654]; ivermectin [PMID 32959892]; menadione [PMID 12414654]; methotrexate [PMID 17400583]; nickel sulfate [PMID 18651567]; potassium dichromate [PMID 23718831]; raloxifene hydrochloride [PMID 14699072]; tert-butyl hydroperoxide [PMID 12414654].
TOM1 is in a complex with RORA.